Pyridoxal 5'-phosphate salvage in Neisseria meningitidis serogroup C / serotype 2a (strain ATCC 700532 / DSM 15464 / FAM18)

Class: Cofactor metabolism

Sub-pathway: pyridoxal 5'-phosphate from pyridoxamine 5'-phosphate
Step 1 of 1: Pyridoxine/pyridoxamine 5'-phosphate oxidase, gene pdxH (NMC1295), UniProt A1KUI2, EC 1.4.3.5
  pyridoxamine 5'-phosphate + O2 + H2O = pyridoxal 5'-phosphate + H2O2 + NH4(+) [RHEA:15817]
  pyridoxine 5'-phosphate + O2 = pyridoxal 5'-phosphate + H2O2 [RHEA:15149]
  Cofactors: FMN
  Evidence for the pathway: by sequence model

Sub-pathway: pyridoxal 5'-phosphate from pyridoxine 5'-phosphate
Step 1 of 1: Pyridoxine/pyridoxamine 5'-phosphate oxidase, gene pdxH (NMC1295), UniProt A1KUI2, EC 1.4.3.5
  pyridoxamine 5'-phosphate + O2 + H2O = pyridoxal 5'-phosphate + H2O2 + NH4(+) [RHEA:15817]
  pyridoxine 5'-phosphate + O2 = pyridoxal 5'-phosphate + H2O2 [RHEA:15149]
  Cofactors: FMN
  Function: Catalyzes the oxidation of either pyridoxine 5'-phosphate (PNP) or pyridoxamine 5'-phosphate (PMP) into pyridoxal 5'-phosphate (PLP).
  Evidence for the pathway: by sequence model
